Ipratropium Metabolism (SMP0125164, PW126705)

Organism: Homo sapiens
Category: Metabolite Pathway / Metabolic

Description
Ipratropium is taken through inhalation into the lungs. In the lungs it will act topically and then be absorbed into the blood using the transporter solute carrier family 22 member 4 which is highly present in the bronchials. Some will be exhaled as well as some swallowed into the gastrointestinal tract for digestion. Ipratropium in the blood will majorly pass by the liver, but a small amount enters the liver through a drug transporter such as solute carrier family 22 member 4. In the endoplasmic reticulum of the liver Ipratropium is broken down into matabolites. It makes N-isopropylnortropium methobromide, N-isopropylnortropine-ester methobromide and Phenylacetic acid, and N-isopropylnortropium bromide from unknown Cytochrome P450 enzymes. These metabolites leave the liver through a transporter like Multidrug resistance-associated protein 1 into the blood where they will travel to the kidneys, or it is transported into the bile where it travels to the intestines. 80-100% is excreted renally when inhaled. The majority is excreted as unchanged Ipratropium.

Proteins
Solute carrier family 22 member 4 (SLC22A4, Q9H015); Multidrug resistance-associated protein 1 (ABCC1, P33527); Cytochrome P450 2A6 (CYP2A6, P11509); Cytochrome P450 2A7 (CYP2A7, P20853); Cytochrome P450 2A13 (CYP2A13, Q16696)

Compounds and other labels in the diagram
Bromide; Ipratropium bromide; Phenylacetic acid

References
PMID 29126136, PMID 9409631, PMID 2726448, PMID 2748347, PMID 2322567, PMID 7668294, PMID 15057824, PMID 11016631, PMID 15063809, PMID 11470993, PMID 15190123, PMID 2573390, PMID 2722762